Fusaric Acid
Homo sapiens, Comparative Toxicogenomics Database, MeSH D005669

Fusaric Acid results in increased expression of mRNA:
- ATG5, ATG7, RELA, SOD2 (PMID 30582969)
- HIF1A, LDHA, PDK1, PKM (PMID 31654802)

Fusaric Acid results in increased expression of protein:
- HSPD1, PINK1, SOD2, TFAM (PMID 30582969)
- PDK1, PKM (PMID 31654802)

Fusaric Acid results in decreased expression of protein:
- IRAK1, IRAK4, SQSTM1, TRAF6, UCP2 (PMID 30582969)

Fusaric Acid results in decreased expression of mRNA:
- CASP1, IL1B, NLRP3 (PMID 30582969)

Fusaric Acid results in increased phosphorylation of protein:
- NFE2L2 (PMID 30582969)
- PDHA1 (PMID 31654802)

Fusaric Acid affects the activity of protein:
- CASP1 (PMID 30582969)

Fusaric Acid affects the expression of protein:
- HIF1A (PMID 31654802)

Fusaric Acid results in decreased phosphorylation of protein:
- IKBKB (PMID 30582969)

Fusaric Acid results in decreased secretion of protein:
- IL1B (PMID 30582969)

Interactions in context:
- Galactose affects the reaction [Fusaric Acid affects the expression of HIF1A protein] (PMID 31654802)
- Glucose affects the reaction [Fusaric Acid affects the expression of HIF1A protein] (PMID 31654802)
- Glucose affects the reaction [Fusaric Acid results in increased expression of LDHA mRNA] (PMID 31654802)
- Galactose affects the reaction [Fusaric Acid results in increased expression of PDK1 protein] (PMID 31654802)
- Glucose affects the reaction [Fusaric Acid results in increased expression of PDK1 mRNA] (PMID 31654802)
- Glucose affects the reaction [Fusaric Acid results in increased expression of PDK1 protein] (PMID 31654802)
- Galactose affects the reaction [Fusaric Acid results in increased expression of PKM mRNA] (PMID 31654802)
- Glucose affects the reaction [Fusaric Acid results in increased expression of PKM mRNA] (PMID 31654802)
- Glucose affects the reaction [Fusaric Acid results in increased expression of PKM protein] (PMID 31654802)

Effects on cell and tissue processes:
- Fusaric Acid results in decreased acetyl-CoA biosynthetic process, in Hep G2 Cells (PMID 31654802)
- Glucose affects the reaction [Fusaric Acid results in decreased acetyl-CoA biosynthetic process], in Hep G2 Cells (PMID 31654802)
- Fusaric Acid inhibits the reaction [[Galactose results in increased oxidative phosphorylation] which results in increased ATP biosynthetic process], in Hep G2 Cells, Intracellular Space (PMID 31654802)
- Fusaric Acid inhibits the reaction [[Glucose results in increased glycolytic process] which results in increased ATP biosynthetic process], in Hep G2 Cells, Intracellular Space (PMID 31654802)
- Fusaric Acid promotes the reaction [Palmitates results in decreased cellular metabolic process], in Hep G2 Cells (PMID 31654802)
- Fusaric Acid results in decreased cellular metabolic process, in Hep G2 Cells (PMID 31654802)
- Fusaric Acid results in decreased glutathione biosynthetic process, in Hep G2 Cells (PMID 30582969)
- Fusaric Acid affects the reaction [[Glucose results in increased glycolytic process] which results in increased NADP biosynthetic process], in Hep G2 Cells, Cytoplasm (PMID 31654802)
- Fusaric Acid results in increased lactate biosynthetic process, in Hep G2 Cells (PMID 31654802)
- Galactose affects the reaction [Fusaric Acid results in increased lactate biosynthetic process], in Hep G2 Cells (PMID 31654802)
- Glucose affects the reaction [Fusaric Acid results in increased lactate biosynthetic process], in Hep G2 Cells (PMID 31654802)
- Fusaric Acid results in increased mitochondrial depolarization, in Hep G2 Cells (PMID 30582969)
- Fusaric Acid affects the reaction [[Galactose results in increased oxidative phosphorylation] which affects NADP biosynthetic process], in Hep G2 Cells, Cytoplasm (PMID 31654802)
